Reaction: Papaveroxine <=> Narcotine hemiacetal
KEGG reaction R10018

[Equation]
Papaveroxine <=> Narcotine hemiacetal

[Compounds]
* Narcotine hemiacetal (C20297, C22H25NO7)
* Papaveroxine (C20299, C22H25NO7)

[Pathways]
* Isoquinoline alkaloid biosynthesis (map00950)
* Metabolic pathways (map01100)
* Biosynthesis of secondary metabolites (map01110)

[Modules]
* Noscapine biosynthesis, (S)-reticuline => noscapine (M00946)

[Comment]
* spontaneous
